Organism: Arabidopsis thaliana
Assembly: Heterotetramer

Components:
1. jasmonates (CHEBI:24937), 1 copy
2. zinc(2+) (CHEBI:29105), 3 copies
3. COI1 (Coronatine-insensitive protein 1, UniProt O04197), 1 copy
4. RBX1A (RING-box protein 1a, UniProt Q940X7), 1 copy
5. CUL2 (Cullin-2, UniProt Q9SRZ0), 1 copy
6. ASK18 (SKP1-like protein 18, UniProt Q9SY65), 1 copy

EC: 2.3.2.27
Evidence: biological system reconstruction evidence based on inference from background scientific knowledge used in manual assertion (ECO:0005547)
References: PMID 21554755, PMID 20927106

Complex: SCF(COI1) ubiquitin ligase complex, variant CUL2-RBX1A-ASK18
Complex Portal accession: CPX-1488
Also called: Cullin-RING ubiquitin Ligase 1 complex; Cullin-Really Interesting New Gene E3 Ligase 1; Cullin-RING E3 ubiquitin ligase 1; SCF-COI1 ubiquitin-ligase complex; CRL1 complex; Cullin-RING Ligase 1 complex

SCF(COI1) is a member of the SCF (Skp1-Cullin-F-box) E3 ubiquitin ligase family, which catalyse the last step of ubiquitination cascade, promoting transfer of ubiquitin from an E2 enzyme to form a covalent bond with a substrate lysine. It perceives jasmonate signal and degrades Jasmonate ZIM Domain (JAZ) proteins, which repress the transcription factor MYC2 (Q39204) that binds to cis-acting elements of jasmonate response genes.

Properties: CUL2 is rigid and elongated and functions as a scaffold in the complex. ASK18 binds to the N-terminal Cullin repeat region 1 of CUL2 (CR1) and acts as an adapter recruiting the F-box protein COI1 which binds jasmonate and the substrate JAZ proteins. RBX1A binds to the C-terminal cullin-homology domain of CUL2 (CH) and recruits the E2 enzyme. N-terminal tri-helical F-box motif of COI1 binds to ASK18 via its C-terminal horseshoe-shaped solenoid domain formed by 18 tandem leucine-rich repeats (LRR). The top surface of the COI1 LRR domain has three long intra-repeat loops (loop-2, loop-12 and loop-14) that are involved in hormone and polypeptide substrate binding. The short Glu200-Val220 sequence of JAZ family protein TIFY10A (Q9LMA8) functions as the JAZ1 degron. Inositol pentakisphosphate functions as a cofactor of COI1 and potentiates jasmonate perception by the complex.

Gene Ontology: jasmonic acid mediated signaling pathway (GO:0009867); response to jasmonic acid (GO:0009753); SCF ubiquitin ligase complex (GO:0019005)